# inhibitor 1 [Colombo et al., 2012]
Type: synthetic organic

Targets:
1. ST14 transmembrane serine protease matriptase [ST14] (inhibitor, inhibition; pKi 11.0; human; PMID 24900505)
2. transmembrane serine protease 11D [TMPRSS11D] (inhibitor, inhibition; pKi 8.1; human; PMID 24900505)
3. transmembrane serine protease 6 [TMPRSS6] (inhibitor, inhibition; pKi 8.5; human; PMID 24900505)